Protein ApaG (apaG, UniProt P62672)

Organism: Escherichia coli K-12

Reactions it takes part in
ApaG protein => Protein ApaG